Caption: A–CSchematic representation of (A) 1‐carbon metabolism pathway (adapted from Bhattacharyya et al ()), (B) de novo purine biosynthesis pathway, and (C) de novo pyrimidine biosynthesis pathway.
Paper: Metabolic response to point mutations reveals principles of modulation of in vivo enzyme activity and phenotype. Sanchari Bhattacharyya, et al. Mol Syst Biol. 2021 Jun;17(6):e10200. PMC8236904, EV2
Pathway figure: Pathways that use up product of DHFR activity
